# serC regulon

Organism: Bradyrhizobium japonicum USDA 110
Source: RegPrecise 3
Regulator type: RNA regulatory element
Size: 2 genes in 1 operons
Method: comparative genomics reconstruction; positions are relative to the first gene's start codon

Regulated operons:
Operon serC-serA
  Element: GCGGCGGGACACCTC... at -52 (score 65.5)
  serC (bll7402): Phosphoserine aminotransferase (EC 2.6.1.52)
  serA (bll7401): D-3-phosphoglycerate dehydrogenase (EC 1.1.1.95)

Biological process: Serine biosynthesis
Regulator family: RF00517
Regulog: serC - Rhizobiales
